Signalling family: Signaling by Somatotropin
Organism: Homo sapiens
Source: CellPhoneDB v5

Ligand -> receptor pairs (+ joins subunits):
- GH1 -> GHR (ligand-receptor)
- GH2 -> GHR (ligand-receptor)

Ligand-side genes: GH1 (Somatotropin); GH2 (Growth hormone variant)
Receptor genes: GHR (Growth hormone receptor)